2-(2-(4-(4-nitrobenzyloxy)phenyl)ethyl)isothiourea methanesulfonate
Rattus norvegicus, Comparative Toxicogenomics Database, MeSH C101670

2-(2-(4-(4-nitrobenzyloxy)phenyl)ethyl)isothiourea methanesulfonate results in decreased activity of protein:
- Slc8a1 (PMID 17541957)

Interactions in context:
- 2-(2-(4-(4-nitrobenzyloxy)phenyl)ethyl)isothiourea methanesulfonate inhibits the reaction [Kainic Acid results in decreased expression of GRIA1 protein] (PMID 17585341)
- 2-(2-(4-(4-nitrobenzyloxy)phenyl)ethyl)isothiourea methanesulfonate inhibits the reaction [Kainic Acid results in decreased expression of NOS1 protein] (PMID 17585341)
- 2-(2-(4-(4-nitrobenzyloxy)phenyl)ethyl)isothiourea methanesulfonate inhibits the reaction [SLC8A1 protein results in increased transport of Calcium] (PMID 18822394)
- 2-(2-(4-(4-nitrobenzyloxy)phenyl)ethyl)isothiourea methanesulfonate inhibits the reaction [Kainic Acid results in increased cleavage of SLC8A3 protein] (PMID 17585341)

Effects on cell and tissue processes:
- 2-(2-(4-(4-nitrobenzyloxy)phenyl)ethyl)isothiourea methanesulfonate inhibits the reaction [Ouabain results in increased apoptotic process], in Myocytes, Cardiac, Cells, Cultured (PMID 20435043)
- 2-(2-(4-(4-nitrobenzyloxy)phenyl)ethyl)isothiourea methanesulfonate inhibits the reaction [Digoxin results in increased cell death], in Myocytes, Cardiac, Cells, Cultured (PMID 20435043)
- 2-(2-(4-(4-nitrobenzyloxy)phenyl)ethyl)isothiourea methanesulfonate inhibits the reaction [Scorpion Venoms results in increased cell death], in Cerebellum, Neurons, Cells, Cultured (PMID 27318804)
- [Dizocilpine Maleate co-treated with 2-(2-(4-(4-nitrobenzyloxy)phenyl)ethyl)isothiourea methanesulfonate co-treated with Nifedipine] inhibits the reaction [Scorpion Venoms results in increased cell death], in Cerebellum, Neurons, Cells, Cultured (PMID 27318804)
- [Dizocilpine Maleate co-treated with 2-(2-(4-(4-nitrobenzyloxy)phenyl)ethyl)isothiourea methanesulfonate] inhibits the reaction [Scorpion Venoms results in increased cell death], in Cerebellum, Neurons, Cells, Cultured (PMID 27318804)
- 2-(2-(4-(4-nitrobenzyloxy)phenyl)ethyl)isothiourea methanesulfonate inhibits the reaction [Scorpion Venoms results in increased sodium ion import across plasma membrane], in Cerebellum, Neurons, Cells, Cultured (PMID 27318804)
- 2-(2-(4-(4-nitrobenzyloxy)phenyl)ethyl)isothiourea methanesulfonate promotes the reaction [Dizocilpine Maleate inhibits the reaction [Scorpion Venoms results in increased sodium ion import across plasma membrane]], in Cerebellum, Neurons, Cells, Cultured (PMID 27318804)
- Nifedipine promotes the reaction [2-(2-(4-(4-nitrobenzyloxy)phenyl)ethyl)isothiourea methanesulfonate promotes the reaction [Dizocilpine Maleate inhibits the reaction [Scorpion Venoms results in increased sodium ion import across plasma membrane]]], in Cerebellum, Neurons, Cells, Cultured (PMID 27318804)
- 2-(2-(4-(4-nitrobenzyloxy)phenyl)ethyl)isothiourea methanesulfonate inhibits the reaction [N-arachidonylglycine inhibits the reaction [Phenylephrine results in increased vasoconstriction]], in Mesenteric Arteries (PMID 27890711)
